Pathway: L-methionine biosynthesis via salvage pathway
Organism: Gloeobacter violaceus (strain ATCC 29082 / PCC 7421)

Class: Amino-acid biosynthesis

Sub-pathway: S-methyl-5-thio-alpha-D-ribose 1-phosphate from S-methyl-5'-thioadenosine (phosphorylase route)
Step 1 of 1: S-methyl-5'-thioadenosine phosphorylase, gene mtnP (gll2424), UniProt Q7NHW1, EC 2.4.2.28
  S-methyl-5'-thioadenosine + phosphate = 5-(methylsulfanyl)-alpha-D-ribose 1-phosphate + adenine [RHEA:11852]
  Function: Catalyzes the reversible phosphorylation of S-methyl-5'-thioadenosine (MTA) to adenine and 5-methylthioribose-1-phosphate. Involved in the breakdown of MTA, a major by-product of polyamine biosynthesis. Responsible for the first step in the methionine salvage pathway after MTA has been generated from S-adenosylmethionine. Has broad substrate specificity with 6-aminopurine nucleosides as preferred substrates.
  Evidence for the pathway: by sequence model

Sub-pathway: L-methionine from S-methyl-5-thio-alpha-D-ribose 1-phosphate
Step 1 of 6: Methylthioribose-1-phosphate isomerase, gene mtnA (gll0195), UniProt Q7NP62, EC 5.3.1.23
  5-(methylsulfanyl)-alpha-D-ribose 1-phosphate = 5-(methylsulfanyl)-D-ribulose 1-phosphate [RHEA:19989]
  Evidence for the pathway: by sequence model
